Organism: Xylella fastidiosa (strain Temecula1 / ATCC 700964)

Sub-pathway: protoheme from protoporphyrin-IX
Step 1 of 1: Ferrochelatase, gene hemH (PD_1576), UniProt Q87B82, EC 4.98.1.1
  heme b + 2 H(+) = protoporphyrin IX + Fe(2+) [RHEA:22584]
  Location: Cytoplasm
  Function: Catalyzes the ferrous insertion into protoporphyrin IX.
  Evidence for the pathway: by sequence model

Pathway: protoheme biosynthesis (porphyrin-containing compound metabolism) in Xylella fastidiosa (strain Temecula1 / ATCC 700964).
